Artemisinin precursor synthesis pathways in yeast
Metabolic analyses elucidate non-trivial gene targets for amplifying dihydroartemisinic acid production in yeast. Ashish Misra, et al. Front Microbiol. 2013;4:200. PMC3724057, F1

Artemisinin precursor synthesis pathways in yeast. In the native isoprenoid biosynthesis pathway in yeast (A), IPP synthesized via the MVA pathway is converted to FPP. HMGR is a key enzyme in the isoprenoid biosynthetic pathway that feeds the artemisinin precursor synthesis pathway (B). Steps that are not known to be catalyzed by enzymes are depicted with dashed lines. Enzyme and metabolite name abbreviations: AaDBR2, A. annua double bond reductase; ADH, (dihydroartemisinic) aldehyde dehydrogenase; ADS, amorpha-4,11-diene synthase; CYP71AV1, cytochrome P450 monooxygenase; CPR, A. annua cytochrome P450 reductase; CoA, coenzyme A; DMAPP, dimethylallyl diphosphate; FDS, farnesyl diphosphate synthase; FPP, farnesyl pyrophosphate; HMG-CoA, 3-hydroxy-3-methylglutaryl-CoA; HMGR, HMG-CoA reductase; IPA, isopentenyladenine; IPP, isopentenyl diphosphate; MVA, mevalonate; SQS, squalene synthase. Adapted from and .
